Organism: Mycobacterium leprae (strain Br4923)

Sub-pathway: CoA from (R)-pantothenate
Step 1 of 5: Pantothenate kinase, gene coaA (MLBr01954), UniProt B8ZSH3, EC 2.7.1.33
  (R)-pantothenate + ATP = (R)-4'-phosphopantothenate + ADP + H(+) [RHEA:16373]
  Location: Cytoplasm
  Evidence for the pathway: by sequence model
Step 1 of 5: Type III pantothenate kinase, gene coaX (MLBr00232), UniProt B8ZU51, EC 2.7.1.33
  (R)-pantothenate + ATP = (R)-4'-phosphopantothenate + ADP + H(+) [RHEA:16373]
  Cofactors: NH4(+), K(+)
  Location: Cytoplasm
  Function: Catalyzes the phosphorylation of pantothenate (Pan), the first step in CoA biosynthesis.
  Evidence for the pathway: by sequence model

Pathway: coenzyme A biosynthesis (cofactor biosynthesis) in Mycobacterium leprae (strain Br4923).
